SCS7 (Ceramide very long chain fatty acid hydroxylase SCS7, Q03529), Saccharomyces cerevisiae S288c
============================================================

Lipid metabolism enzyme curated in SwissLipids (SLP:000001842). Curated reactions: 1.

- 2 H+ + 1 O2 + 1 N-hexacosanoylphytosphingosine + 2 [ferrocytochrome b5] => 1 H2O + 1 N-(2-hydroxyhexacosanyl)-(4R)-phytosphingosine + 2 [ferricytochrome b5] [RHEA:33664]